Reaction: 2-methylpropanoate [side 1] = 2-methylpropanoate [side 2]
Mass and charge balanced. Transport between compartments.

The same reaction in each source database:
- BiGG: Isobutyric acid [model boundary] = Isobutyric acid [extracellular]
- BiGG: Isobutyric acid [extracellular] = Isobutyric acid [cytosol]
- VMH: Isobutyrate, 2-Methylpropanoate [extracellular] => Isobutyrate, 2-Methylpropanoate [periplasm]

Names: EX isobuta

Source identifiers: BiGG EX_isobuta_e, BiGG IBUTt, VMH ISOBUTtex
MetaNetX MNXR156860
